A KEGG ortholog group

Diseases
Neurodevelopmental disorder with defects of ubiquitin-proteasome system (H02715)

Functional classification
KEGG Orthology (KO) > Brite Hierarchies > Protein families: genetic information processing > Ubiquitin system
KEGG Orthology (KO) > Brite Hierarchies > Protein families: genetic information processing > DNA repair and recombination proteins
Ubiquitin system > Ubiquitin ligases (E3) > Multi subunit type E3 > Multi subunit type E3 associated proteins
DNA repair and recombination proteins > Eukaryotic type > SSBR (single strand breaks repair) > NER (nucleotide excision repair) > Other NER factors

The ortholog described above: ubiquitin-associated protein 2
KEGG ortholog K26545
Symbol: UBAP2

Genes in model organisms
Homo sapiens (human): UBAP2, UBAP2L
Mus musculus (house mouse): Ubap2, Ubap2l
Drosophila melanogaster (fruit fly): lig
Rattus norvegicus (rat): Ubap2, Ubap2l
Danio rerio (zebrafish): ubap2l, ubap2a

Cross-references
GO: 0045296

References
Herlihy AE et al. UBAP2/UBAP2L regulate UV-induced ubiquitylation of RNA polymerase II and are the human orthologues of yeast Def1. DNA Repair (Amst) 115:103343 (2022) doi:10.1016/j.dnarep.2022.103343
